UBA52: pathway-derived functional interactions
Reactome functional interaction network. Organism: Homo sapiens.

UBA52 acts on [catalysis, inhibition, same complex, shared input] RBCK1, RBX1, RIPK1.
UBA52 acts on [catalysis, same complex, shared input] EEF1A1.
UBA52 acts on [catalysis, shared input] UBA7.
UBA52 acts on [catalysis] EIF2S1, EIF2S2, EIF2S3, VPS33B.
UBA52 acts on and is acted on by [activation, catalysis, same complex, shared input] NEDD4L, PCNA, POLD1, POLD2, POLD3, POLD4, RFC1, RFC2, RFC3, RFC4, RFC5, RPA1, RPA2, RPA3.
UBA52 acts on and is acted on by [catalysis, same complex, shared input] BCL10, BTRC, CCNF, CUL1, DERL1, DTX3L, FAU, FBXL12, FBXL13, FBXL14, FBXL15, FBXL16, FBXL18, FBXL19, FBXL20, FBXL21P, FBXL22, FBXL3, FBXL4, FBXL5, FBXL7, FBXL8, FBXO10, FBXO11, FBXO15, FBXO17, FBXO2, FBXO21, FBXO22, FBXO27, FBXO30, FBXO31, FBXO32, FBXO4, FBXO40, FBXO41, FBXO44, FBXO6, FBXO7, FBXO9, FBXW10, FBXW11, FBXW12, FBXW2, FBXW4, FBXW5, FBXW7, FBXW8, FBXW9, HECTD2, HERC5, HERC6, HLA-A, HLTF, HUWE1, LMO7, LONRF1, MIB2, MYLIP, PRKDC, RAD18, RBBP6, RLIM, RNF114, RNF115, RNF144A, RNF144B, RNF152, RNF181, RNF19A, RNF19B, RNF213, RNF217, RPL10, RPL10A, RPL11, RPL12, RPL13, RPL13A, RPL14, RPL15, RPL17, RPL18, RPL18A, RPL19, RPL21, RPL22, RPL23, RPL23A, RPL24, RPL26, RPL27, RPL27A, RPL28, RPL29, RPL3, RPL30, RPL31, RPL32, RPL34, RPL35, RPL35A, RPL36, RPL36A, RPL37, RPL37A, RPL38, RPL39, RPL4, RPL41, RPL5, RPL6, RPL7, RPL7A, RPL8, RPL9, RPLP0, RPLP1, RPLP2, RPS10, RPS11, RPS12, RPS13, RPS14, RPS15, RPS15A, RPS16, RPS17, RPS18, RPS19, RPS2, RPS20, RPS21, RPS23, RPS24, RPS25, RPS26, RPS27, RPS27A, RPS28, RPS29, RPS3, RPS3A, RPS4X, RPS4Y1, RPS5, RPS6, RPS7, RPS8, RPS9.
UBA52 acts on and is acted on by [catalysis, same complex, shared input] RPSA, RRAGA, SELENOS, SHPRH, SIAH1, SIAH2, SKP1, SKP2, SMURF2, SPSB1, TMEM129, TRIM21, TRIM36, TRIM69, TRIP12, UBA1, UBA6, UBB, UBC, UBE2A, UBE2B, UBE2D1, UBE2D2, UBE2D3, UBE2E1, UBE2J2, UBE2L3, UBE2N, UBE2V2, UBR2, UNKL, VCP, WSB1, ZNRF1, ZNRF2.
UBA52 acts on and is acted on by [catalysis, shared input] CD14, LY96, TICAM1, TICAM2, TLR3, TLR4.
UBA52 acts on and is inhibited (-) by [catalysis, inhibition, same complex, shared input] ISG15.
UBA52 inhibits (-) [inhibition] IFNA1, IFNA10, IFNA14, IFNA16, IFNA17, IFNA2, IFNA21, IFNA4, IFNA5, IFNA6, IFNA7, IFNA8, IFNAR1, IFNAR2, IFNB1.
UBA52 inhibits (-) and is acted on by [catalysis, inhibition, shared input] JAK1, TYK2.
UBA52 is acted on by [activation, catalysis, same complex, shared input] MVB12A, MVB12B, TSG101, UBAP1, VPS28, VPS37A, VPS37B, VPS37C, VPS37D.
UBA52 is acted on by [activation, catalysis] CHMP5, VPS4A, VPS4B, VTA1.
UBA52 is acted on by [activation, same complex, shared input] CHMP2A, CHMP2B, CHMP3, CHMP4A, CHMP4B, CHMP4C, CHMP6, CHMP7.
UBA52 is acted on by [activation] DNAJC3, ELL, GRSF1, NR1H2, NR1H3, PDCD6IP, WNK1, WNK2, WNK3, WNK4.
UBA52 is acted on by [catalysis, same complex, shared input] ANAPC1, ANAPC10, ANAPC11, ANAPC15, ANAPC16, ANAPC2, ANAPC4, ANAPC5, ANAPC7, APOBEC3G, AREG, ARHGEF7, AURKA, AURKB, AXIN1, BORA, BTC, BUB1B, BUB3, CBLL1, CCNB1, CCNE1, CCNE2, CCNH, CD4, CDC16, CDC20, CDC23, CDC26, CDC27, CDC42, CDH1, CDK1, CDK2, CDK7, CDKN1A, CDKN1B, CENPS, CENPX, CETN2, CFTR, CKS1B, COP1, CTNNB1, CUL4A, CUL4B, CUL5, DDB1, DDB2, DTX1, EGLN1, EGLN3, EHMT1, EHMT2, EPAS1, EPGN, EPN1, EPS15, ERBB2, ERBB3, ERBB4, ERCC2, ERCC3, ERCC6, ERCC8, EREG, ERLEC1, ERLIN1, ERLIN2, FAAP100, FAAP20, FAAP24, FANCA, FANCB, FANCC, FANCD2, FANCE, FANCF, FANCG, FANCI, FANCL, FANCM, FBXO5, FGF1, FGF10, FGF16, FGF17, FGF18, FGF19, FGF2, FGF20, FGF22, FGF23, FGF3, FGF4, FGF5, FGF6, FGF7, FGF8, FGF9, FGFR1, FGFR2, FGFR3, FGFR4, FRS2, FZR1, GRB2, GTF2H1, GTF2H2, GTF2H3, GTF2H4, GTF2H5, HBEGF, HGS, HIF1A, HIF3A, ITCH, KL, KLB, LIMD1, MAD2L1, MET, MNAT1, NEDD4, NEK2, NFKB1, NOTCH1, NRG1, NRG2, NUMB, OS9, PARD6A, PLK1, POLH, POLR2A, POLR2B, POLR2C, POLR2D, POLR2E, POLR2F, POLR2G, POLR2H, POLR2I, POLR2J, POLR2K, POLR2L, PRKN, PTPN11, PTTG1, RAD23B.
UBA52 is acted on by [catalysis, same complex, shared input] RBL2, RIPK3, RNF185, RNF41, RNF5, SECISBP2, SEL1L, SH3GL2, SH3KBP1, SKI, SKIL, SMAD2, SMAD3, SMAD4, SMAD7, SMURF1, SPRY1, SPRY2, SQSTM1, STAM, STAM2, STUB1, TGFA, TGFB1, TGFBR1, TGFBR2, TP53, UBE2C, UBE2S, UBE2T, UBE2V1, USP7, USP9X, WWP1, XPC.
UBA52 is acted on by [catalysis, same complex] UCHL3.
UBA52 is acted on by [catalysis, shared input] ALPK1, ATM, AXIN2, BACH1, BRAP, BRCA1, CRY1, CRY2, CSF1, CSF1R, CSF3, CSF3R, DERL2, DTL, DTX4, DVL1, DVL2, DVL3, EPS15L1, FBXL17, FLT3, FLT3LG, FYN, FZD4, GLI1, GLI2, GLI3, H2AX, H3-4, H4C1, HCK, HECW1, HERC2, HGF, HIVEP3, HRAS, IL34, IRAK1, IRAK2, IRF3, JAK2, KAT5, KDM4A, KDM4B, KLHL12, KRAS, LGR4, LGR5, LGR6, LRP6, LYN, MAP3K14, MAP3K8, MDC1, MFN2, MRE11, NBN, NCOR1, NCOR2, NFKB2, NLRP4, NOTCH3, NRAS, NSD2, PER1, PER2, PIAS4, PTCH1, PTEN, RAD50, RB1, RELB, RNF111, RNF146, RNF168, RNF43, RNF7, RNF8, ROBO3, RSPO1, RSPO2, RSPO3, RSPO4, RUNX2, RUNX3, SESN1, SESN2, SHH, SOCS1, SOCS3, SPOP, SRC, STING1, SYK, SYVN1, TBK1, TIFA, TLE1, TLE2, TLE3, TLE4, TNIP2, TNKS, TNKS2, TOMM20, TRAF3, TRAF6, TRIM27, TRIM32, TRIM33, TRIM56, WNT3A, WWP2, XIAP, YES1, ZBP1, ZNRF3, ZSWIM8.
UBA52 is acted on by [catalysis] ADAM10, ADRM1, AMFR, ARMC8, ENGASE, GID4, GID8, KBTBD7, LIG1, LIG3, MAEA, MAP3K7, MARCHF6, MIB1, MKLN1, MKRN1, MUL1, NEDD8, NGLY1, NHLRC1, OTUD7A, PSMA1, PSMA2, PSMA3, PSMA4, PSMA5, PSMA6, PSMA7, PSMB1, PSMB2, PSMB3, PSMB4, PSMB5, PSMB6, PSMB7, PSMC1, PSMC2, PSMC3, PSMC4, PSMC5, PSMC6, PSMD1, PSMD11, PSMD12, PSMD13, PSMD14, PSMD2, PSMD3, PSMD6, PSMD7, PSMD8, RAF1, RANBP9, RFFL, RMND5A, RMND5B, RNF103, RNF139, RNF34, RNF4, SEC11A, SEC11C, SEM1, SGK1, SGK2, SGK3, SPCS1, SPCS2, SPCS3, TAB1, TAB2, TAB3, TRIM13, TSC22D3, UBXN1, USP45, WDR26, XRCC1.
UBA52 is functionally linked, without direction, to [catalysis, inhibition, same complex, shared input] BIRC2, BIRC3, CBL, CCDC22, CDC37, COMMD1, CUL2, CYLD, EGF, EGFR, ELOB, ELOC, HSP90AA1, RNF31, SHARPIN, TNF, TNFRSF1A, TRADD, TRAF2, USP1, VHL, WDR48.
UBA52 is functionally linked, without direction, to [catalysis, inhibition, shared input] BARD1, CHUK, CUL3, KEAP1, MDM2, MDM4, NFE2L2, RCHY1, SPATA2.
UBA52 is functionally linked, without direction, to [catalysis, inhibition] CUL9.
UBA52 is functionally linked, without direction, to [same complex, same reaction, shared input] STAT2.
UBA52 is functionally linked, without direction, to [same complex, same reaction] HLA-B.
UBA52 is functionally linked, without direction, to [same complex, shared input] AAK1, ACTR2, ACTR3, AMER1, AMPH, AP2A1, AP2A2, AP2B1, AP2M1, AP2S1, APC, AQR, ARHGEF18, ARL13B, ARPC1A, ARPC2, ARPC3, ARPC4, ARPC5, ARRB1, ARRB2, BIN1, CASC3, CCND1, CDC25A, CDC34, CDC6, CDC73, CETN1, CFLAR, CGN, CHD1L, CLTA, CLTB, CLTC, CLTCL1, CSNK1A1, CTR9, CTTN, DCLRE1A, DDOST, DLL1, DLL4, DNAJC6, DNM2, DYNC1H1, DYNC1I1, DYNC1I2, DYNC1LI1, DYNC1LI2, DYNLL1, DYNLL2, EEFSEC, EIF4A3, EIF4G1, EIF5B, EME1, EPN2, ERBIN, ERCC1, ERCC4, ERCC5, ETF1, F11R, FAN1, FCHO1, FCHO2, FNBP1, FNBP1L, GAK, GAPVD1, GSK3B, GSPT1, GSPT2, H2BC1, H2BC11, H2BC12, H2BC13, H2BC14, H2BC15, H2BC17, H2BC3, H2BC4, H2BC5, H2BC9, HDAC6, HIP1, HIP1R, HSF1, HSP90AB1, HSPA8, IFT88, IMPACT, ISY1, ITGB3BP, ITSN1, JAG1, JAG2, LAMP2, LEO1, MAD2L2, MAGOH, MAGOHB, MLKL, MUS81, NCBP1, NCBP2, NECAP1, NFKBIA, NOTCH2, NPLOC4, OCRL, PABPC1, PACSIN2, PAF1, PARD3, PARK7, PARP1, PCLAF, PCNT, PEX1, PEX10, PEX12, PEX13, PEX14, PEX2, PEX26, PEX5, PEX6, PEX7, PIK3C2A, POLI, POLK, POLN, PPIA, PPIE, PPP2CA, PPP2R1A, PPP2R2A, PRKCZ, PRPF19, RAB5A, RBM8A, RELA, REPS1, REV1, REV3L, RHOA, RNF20, RNF40.
UBA52 is functionally linked, without direction, to [same complex, shared input] RNPS1, RPN1, RPN2, RTF1, SEC61B, SEC61G, SGIP1, SKIC8, SLX1A, SLX4, SMG1, SMG5, SMG6, SMG7, SMG8, SMG9, SNCA, SNF8, SNX9, SPRTN, SRP14, SRP19, SRP54, SRP68, SRP72, SRP9, SRPRA, SRPRB, SSR1, SSR2, SSR3, SSR4, SUMO1, SUMO2, SUMO3, SYNJ1, SYNJ2, TCEA1, TRAM1, TRIM25, TRIP10, UBE2E3, UBE2G1, UBE2G2, UBE2H, UBE2K, UBE2L6, UBE2Q2, UBE2R2, UBE2W, UBE2Z, UCHL5, UFD1, UPF1, UPF2, UPF3A, UPF3B, USP10, USP15, USP8, UVSSA, VPS25, VPS36, WAC, WASL, XAB2, XPA, ZFAND6, ZNF830.
UBA52 is functionally linked, without direction, to [same complex] EIF2AK4, GCN1, REPS2, UBE2D4, UCHL1, USP5.
UBA52 is functionally linked, without direction, to [same reaction] HSPA1B.
UBA52 is functionally linked, without direction, to [shared input] ABRAXAS1, BABAM1, BABAM2, BIRC5, BRCC3, CDT1, DCP1A, DDX41, DYRK2, EEF2, EIF1AX, EPM2A, GMNN, GYG1, GYG2, GYS1, GYS2, HNRNPD, HSPB1, IKBKE, IREB2, JMY, LDHA, LRIG1, MAPK6, NF1, NFKBIB, NFKBIE, NGF, NGFR, NLRC5, NOTCH4, ORC1, PAK2, PKM, PNRC2, PPP1R3C, PRICKLE1, REL, SCNN1A, SCNN1B, SCNN1D, SCNN1G, SPRED1, SUFU, TANK, TP53BP1, TP73, UBA3, UBE2M, UIMC1, VLDLR.
UBA52 is inhibited by (-) [inhibition, shared input] IKBKB, IKBKG, UBXN7.
UBA52 is inhibited by (-) [inhibition] BAP1, CCDC8, CDKN2A, CUL7, EP300, OBSL1, PTPRK, USP18.